The Psalmotoxin-1 (PcTx1) Family (TC 8.B.10)
============================================

Transporter Classification Database family. Class 8: Accessory Factors Involved in Transport; subclass 8.B: Ribosomally synthesized protein/peptide toxins/agonists that target channels and carriers. Superfamily: Conotoxin Superfamily.

Psalmotoxin-1 is spider toxin that is selective and high affinity inhibitor of ASIC1a. PcTx1 inhibits ASIC1a homomers with an affinity of 0.7 nM without any effect on ASIC1a containing heteromers. It thus helped to characterize ASIC1a homomeric channels in peripheric and central neurons. PcTx1 acts as a gating modifier since it shifts the channel from the resting to an inactivated state by increasing its affinity for H(+) (Diochot et al., 2007). PcTx1 homologous to cystine knot toxin of Chilobrachys jingzhao (38% identity). The 3-d structure of PcTx1 has been solved by NMR (1LMM_A; Escoubas et al. 2003). The binding of PcTx1 to ASIC1a channels (1.A.6) depends on the β-sheet and β-turn linking and residues known to be implicated in channel recognition of other inhibitory cystine knot (ICK) toxins.